L-cysteine biosynthesis I (MetaCyc pathway; reactions matched in BKMS-react)

- serine O-acetyltransferase (EC 2.3.1.30) [Escherichia coli K-12 cysE; Arabidopsis thaliana SAT1, SAT2, SAT3, SAT4, SAT5; Bacillus subtilis subsp. subtilis str. 168 cysE]: acetyl-CoA + L-serine = CoA + O-acetyl-L-serine
   note: natural substrates
   ids: KEGG R00586; MetaCyc SERINE-O-ACETTRAN-RXN; SABIO-RK 986; BRENDA BR44030
- S-sulfo-L-cysteine synthase (O-acetyl-L-serine-dependent) (EC 2.5.1.144) [Arabidopsis thaliana CS26]; cysteine synthase (EC 2.5.1.47) [Saccharomyces cerevisiae S288C MET17, MCY1, HSU1; Escherichia coli K-12 cysK, cysM; Arabidopsis thaliana DES1, CYSC1, CYSD1, CYSD2, OASA1, OASC, OASB; Bacillus subtilis subsp. subtilis str. 168 cysK, ytkP]; O-acetylhomoserine aminocarboxypropyltransferase (EC 2.5.1.49) [Saccharomyces cerevisiae S288C MET17, HSU1]; O-phosphoserine sulfhydrylase (EC 2.5.1.65); cystathionine beta-synthase (EC 4.2.1.22) [Homo sapiens CBS; Mus musculus Cbs; Saccharomyces cerevisiae S288C CYS4]; pyrazolylalanine synthase (EC 4.2.1.50); L-3-cyanoalanine synthase (EC 4.4.1.9) [Arabidopsis thaliana CYSC1, CYSD1, CYSD2]: O-acetyl-L-serine + hydrogen sulfide = L-cysteine + acetate
   note: natural substrates
   ids: KEGG R00897; MetaCyc ACSERLY-RXN; SABIO-RK 1220,9651; BRENDA BR47463,BS370451
Gene names in square brackets are Swiss-Prot proteins with that EC number.